Reaction: 3 malonyl-CoA + 3 H(+) + N-methylanthraniloyl-CoA = 3 CO2 + 1,3-dihydroxy-N-methylacridone + 4 CoA + H2O
Mass and charge balanced.
Compounds:
- malonyl-CoA (MNXM1106093; chebi:57384), C24H33N7O19P3S, charge -5, SMILES CC(C)(COP(=O)([O-])OP(=O)([O-])OC[C@H]1O[C@@H](N2C=NC3=C2N=CN=C3N)[C@H](O)[C@@H]1OP(=O)([O-])[O-])[C@@H](O)C(=O)NCCC(=O)NCCSC(=O)CC(=O)[O-]
- H(+) (MNXM1; mnx:PROTON), H, charge 1, SMILES [H+]
- N-methylanthraniloyl-CoA (MNXM3070; chebi:58630), C29H39N8O17P3S, charge -4, SMILES CNC1=C(C(=O)SCCNC(=O)CCNC(=O)[C@H](O)C(C)(C)COP(=O)([O-])OP(=O)([O-])OC[C@H]2O[C@@H](N3C=NC4=C3N=CN=C4N)[C@H](O)[C@@H]2OP(=O)([O-])[O-])C=CC=C1
- CO2 (MNXM13; chebi:16526), CO2, charge 0, SMILES O=C=O
- 1,3-dihydroxy-N-methylacridone (MNXM2452; chebi:30306), C14H11NO3, charge 0, SMILES CN1C2=C(C=CC=C2)C(=O)C2=C1C=C(O)C=C2O
- CoA (MNXM727276; chebi:57287), C21H32N7O16P3S, charge -4, SMILES CC(C)(COP(=O)([O-])OP(=O)([O-])OC[C@H]1O[C@@H](N2C=NC3=C2N=CN=C3N)[C@H](O)[C@@H]1OP(=O)([O-])[O-])[C@@H](O)C(=O)NCCC(=O)NCCS
- H2O (WATER; mnx:WATER), H2O, charge 0, SMILES [H]O[H]

The same reaction in each source database:
- KEGG: 3 Malonyl-CoA + N-Methylanthraniloyl-CoA <=> 4 CoA + 1,3-Dihydroxy-N-methylacridone + 3 CO2 + H2O
- Rhea: N-methylanthraniloyl-CoA + 3 malonyl-CoA + 3 H(+) = 1,3-dihydroxy-N-methylacridone + 3 CO2 + 4 CoA + H2O
- SABIO-RK: 3 Malonyl-CoA + N-Methylanthraniloyl-CoA = H2O + 4 Coenzyme A + 3 CO2 + 1,3-Dihydroxy-N-methyl-acridone
- ModelSEED: 3 H+ + 3 Malonyl-CoA + N-Methylanthraniloyl-CoA = H2O + 4 CoA + 3 CO2 + 1,3-Dihydroxy-N-methylacridone

Names: malonyl-CoA:N-methylanthraniloyl-CoA malonyltransferase (cyclizing); R07250; acridone synthase
EC numbers: 2.3.1.159 (acridone synthase)
Source identifiers: KEGG R07250, Rhea 22224, SABIO-RK 9042, ModelSEED rxn05016
MetaNetX MNXR149833
